Peroxisomal multifunctional enzyme type 2 (HSD17B4, UniProt P51659)

Organism: Homo sapiens
EC: 1.1.1.n12; 4.2.1.107; 4.2.1.119

Function
Bifunctional enzyme acting on the peroxisomal beta-oxidation pathway for fatty acids. Catalyzes the formation of 3-ketoacyl-CoA intermediates from both straight-chain and 2-methyl-branched-chain fatty acids.

Reactions catalysed
3a,7a-Dihydroxy-5b-cholest-24-enoyl-CoA + Water => 3 α,7 α,24-Trihydroxy-5β-cholestanoyl-CoA
3 α,7 α,24-Trihydroxy-5β-cholestanoyl-CoA => Chenodeoxycholoyl-CoA + Water
3a,7a,12a-Trihydroxy-5b-cholest-24-enoyl-CoA + NAD => 3a,7a,12a,24-Tetrahydroxy-5b-cholestanoyl-CoA + NADH
3a,7a,12a,24-Tetrahydroxy-5b-cholestanoyl-CoA + NAD => 3a,7a,12a-Trihydroxy-5b-24-oxocholestanoyl-CoA + NADH
3a,7a,12a-Trihydroxy-5b-cholest-24-enoyl-CoA + Water => 3a,7a,12a,24-Tetrahydroxy-5b-cholestanoyl-CoA